Candidate Homo sapiens genes, from OCR of the figure and alias matching: CD36, EEA1, VPS33B, PTPA, TLR2, UVRAG, STAT3

Caption: Mycobacterium tuberculosis interferes with phagosome maturation. M. tuberculosis inhibits acidification by preventing the accumulation of V-ATPase on the phagosome membrane (), in part through the action of protein tyrosine phosphatase (PtpA) (). PtpA also dephosphorylates human vacuolar protein sorting 33B (VPS33B) leading to the inhibition of phagosome-lysosome fusion (). The nucleoside diphosphate kinase (Ndk) is a GAP for Rab5, and by inactivating this GTPase (), it prevents recruitment of early endosome antigen 1 (EEA1) to the membrane (). The lipoprotein LprG increases the surface-expression of mannose-capped lipoarabinomannan (ManLAM) () and can directly bind to lysosomal-associated membrane proteins (LAMPs) to modulate the traffic machinery of the cell (, ). Also, ManLAM () and the adhesin PstS-1 () bind the mannose receptor, which is involved in the lysosome fusion machinery by an unknown mechanism (). The mycobacterial glycolipid TDM binds the receptor Monocyte-INducible C-type LEctin (Mincle) (), activating the SH2-domain-containing inositol polyphosphate 5′ phosphatase (SHP-1) to interfere with phagosome maturation (). The virulence factor early secretory antigenic target-6 (ESAT-6) inhibits recruitment of Rab7 to the phagosome membrane, preventing autophagy-mediated degradation (). Also, the secretory acid phosphatase (SapM) direct binds to Rab7 () and prevents autophagosome-lysosome fusion (). In addition, SapM can block the effects of phosphotidylinositol 3-kinase (PI3K) present on phagosomes (). Upon infection, mycobacteria induce upregulation of several microRNAs (miRNAs) (–) and downregulation of others () to block autophagy. miR-125a targets UV radiation resistance-associated gene (UVRAG) () to block autophagy, while miR-17 activates a protein kinase Cδ (PKCδ)/signal transducer and activator of transcription 3 (STAT3) pathway to regulate autophagy (). The miR-33 also inhibits fatty acid oxidation to support bacterial replication by a mechanism not yet described (). How M. tuberculosis alters cell signaling to control miRNAs is not known, but the initial signal might come from TLR2 (, ). Finally, the scavenger receptor CD36 participates in surfactant lipid uptake by alveolar macrophages, and M. tuberculosis exploits this function for growth ().
Paper: Control of Phagocytosis by Microbial Pathogens. Eileen Uribe-Querol, et al. Front Immunol. 2017;8:1368. PMC5660709, F5
Pathway figure: Mycobacterium tuberculosis interferes with phagosome maturation
